Possible Homo sapiens genes, matched automatically to the figure's text: NFKB1, MAPK1, MAPK3, MAPK11, MAPK12, MAPK13, MAPK14, MAPK8, MAPK9, MAPK10, PRRT2, PRKCA, PRKCB, PRKCD, PRKCE, PRKCG, PRKCH, PRKCI, PRKCQ, PRKCZ, PRKD3, CYBB, MMP9, DNMT1, DNMT3A, DNMT3B, DNMT3L, KEAP1, GABPA, NFE2L2

Caption: Under the condition of diabetes, hyperglycemia induce the activation of Nox2 in the cell, and at the same time, the excessive glucose will be metabolized by auto-oxidation and four other glucose metabolism pathways, thereby generating a large amount of ROS. These ROS subsequently disturb mitochondrial biogenesis and mitochondrial DNA repair, abnormally methylate mitochondrial DNA, and reduce the expression of antioxidants. The series of reactions ultimately lead to mitochondrial dysfunction and induce cell apoptosis. In addition, ROS can promote the expression of NF-κB, MAPK and other molecules, thereby intensifying the inflammatory response. ROS can also activate the MMP-9 pathway, which also contributes to DR. NF-κB: Nuclear factor kappa-B; MMP: Matrix metalloproteinase; ROS: Reactive oxygen species; DR: Diabetic retinopathy.
Paper: Molecules related to diabetic retinopathy in the vitreous and involved pathways. Hua-Qin Xia, et al. Int J Ophthalmol. 2022;15(7):1180-1189. PMC9318090, F4
Pathway figure: Scheme of oxidative stress pathway
